Transcription factor: LRRFIP1 (LRR binding FLII interacting protein 1)
Species: Homo sapiens
Database: HTRIdb
Content: experimentally verified transcription factor binding to human genes, grouped by technique and paper

Surface Plasmon Resonance, PMID 16199883 (1):
TNF
